Reaction: Phosphoenolpyruvate + Adenosine-1-oxide 5'-diphosphate <-> Pyruvate + Adenosine-1-oxide 5'-triphosphate (SABIO-RK)

Oryctolagus cuniculus: pyruvate kinase (EC 2.7.1.40), PKM (P11974). Source: Nucleotide specificity of pyruvate kinase and phosphoenolpyruvate carboxykinase (PMID 1009117).
  - Adenosine-1-oxide 5'-diphosphate + Phosphoenolpyruvate => Adenosine-1-oxide 5'-triphosphate + Pyruvate; tissue muscle; rate law Michaelis-Menten; pH 7.4, 25 °C; concentration(Phosphoenolpyruvate) 0.0005 M, Vmax 0.00132 mol s^-1 g^-1, Km(Adenosine-1-oxide 5'-diphosphate) 0.00176 M
Rattus norvegicus: pyruvate kinase (EC 2.7.1.40), Pkm (P11980). Source: Nucleotide specificity of pyruvate kinase and phosphoenolpyruvate carboxykinase (PMID 1009117).
  - Phosphoenolpyruvate + Adenosine-1-oxide 5'-diphosphate => Pyruvate + Adenosine-1-oxide 5'-triphosphate; tissue heart; rate law Michaelis-Menten; pH 7.4, 25 °C; concentration(Phosphoenolpyruvate) 0.0005 M, Km(Adenosine-1-oxide 5'-diphosphate) 0.00195 M, Vmax 4.167e-06 mol s^-1 g^-1
  - Phosphoenolpyruvate + Adenosine-1-oxide 5'-diphosphate => Adenosine-1-oxide 5'-triphosphate + Pyruvate; tissue brain; rate law Michaelis-Menten; pH 7.4, 25 °C; concentration(Phosphoenolpyruvate) 0.0005 M, Km(Adenosine-1-oxide 5'-diphosphate) 0.00556 M, Vmax 6.333e-06 mol s^-1 g^-1
Rattus norvegicus: pyruvate kinase (EC 2.7.1.40), Pklr (P12928). Source: Nucleotide specificity of pyruvate kinase and phosphoenolpyruvate carboxykinase (PMID 1009117).
  - Adenosine-1-oxide 5'-diphosphate + Phosphoenolpyruvate => Pyruvate + Adenosine-1-oxide 5'-triphosphate; tissue liver; rate law Michaelis-Menten; pH 7.4, 25 °C; Vmax 1.667e-06 mol s^-1 g^-1, concentration(Phosphoenolpyruvate) 0.0005 M, Km(Adenosine-1-oxide 5'-diphosphate) 0.00294 M
  - Adenosine-1-oxide 5'-diphosphate + Phosphoenolpyruvate => Adenosine-1-oxide 5'-triphosphate + Pyruvate; tissue kidney; rate law Michaelis-Menten; pH 7.4, 25 °C; Km(Adenosine-1-oxide 5'-diphosphate) 0.00345 M, concentration(Phosphoenolpyruvate) 0.0005 M, Vmax 1.167e-06 mol s^-1 g^-1